GEMIN6 (gem (nuclear organelle) associated protein 6)
Signalling relations curated in SPIKE. Organism: Homo sapiens.

- Interacts with: STRAP [PMID 15848170]; GEMIN7 (IP) [PMID 16189514]; SNRPD2 (IP) [PMID 16189514]; SNRPE (IP) [PMID 16189514]